Reaction: MONOMER0-163 (MNXM570858) = PD00413 (MNXM588833) + L-phenylalanine (MNXM741664)
Not balanced or not checked.
Compounds:
- MONOMER0-163 (MNXM570858; seedM:cpd29362)
- PD00413 (MNXM588833; seedM:cpd29461)
- L-phenylalanine (MNXM741664; chebi:58095), C9H11NO2, charge 0, SMILES [NH3+][C@@H](CC1=CC=CC=C1)C(=O)[O-]

The same reaction in each source database:
- ModelSEED: L-Phenylalanine + PD00413 = MONOMER0-163

Names: R185-RXN.c

Source identifiers: ModelSEED rxn28136
MetaNetX MNXR178205
